# METTL13
Organism: Homo sapiens
Identifier: Q8N6R0
Protein name: eEF1A lysine and N-terminal methyltransferase

Regulation collected from pathway and interaction resources:
- AR (Androgen receptor) regulates transcription of METTL13 [HTRIdb; PMID 20610535]
- Binding partners, no direction known: THAP1 [HuRI, IntAct; PMID 21516116, 32296183]

Intercellular roles and location: intracellular